Class: enzyme

Ligands:
Approved drug: levoketoconazole (inhibitor, inhibition; pKi 7.4; human; PMID 9526564)
YXG-158 (inhibitor, inhibition; pIC50 7.0; human; PMID 37458396)
abiraterone (inhibitor, inhibition; pIC50 7.1-7.3; human; PMID 7608911, 12767280)
abiraterone-C6 oxime (inhibitor, inhibition; pIC50 7.8; human; PMID 29792703)
galeterone (inhibitor, inhibition, selective; pIC50 6.5; human; PMID 15828836)
orteronel (inhibitor, inhibition; pIC50 7.7; human; PMID 21978946)
seviteronel (inhibitor, inhibition; pIC50 7.2; human; PMID 24775307)
seviteronel (inhibitor, inhibition; pIC50 6.2; human; PMID 24775307)

Target: CYP17A1
Family: CYP11, CYP17, CYP19, CYP20 and CYP21 families
Genes: human CYP17A1; mouse Cyp17a1; rat Cyp17a1